COMMD6 (Homo sapiens): relations recorded in Comparative Toxicogenomics Database
Pathway Commons computed the links between genes from records about chemicals. Many just mean that two genes share a chemical or a treatment in the cited papers.

COMMD6 has its expression controlled by INS [PMID 28628672].
COMMD6 has its state changed by AQP7 [PMID 11972053, 32406909]; AQP9 [PMID 11972053, 19341753, 32406909]; AS3MT [PMID 28537708, 32406909]; CTSL [PMID 23968587, 32406909]; GSTO1 [PMID 16930657, 32406909]; OGA; PNP [PMID 12928150, 19248796, 32406909]; SLCO1B1 [PMID 16479312, 32406909].
COMMD6 is affected by 17beta-estradiol [PMID 23019147]; 2,3,7,8-tetrachlorodibenzodioxine [PMID 21570461, 22574217]; 3-isobutyl-1-methyl-7H-xanthine [PMID 28628672]; 4,4'-sulfonyldiphenol [PMID 28628672]; Lactic Acid [PMID 30851411]; all-trans-retinoic acid [PMID 33167477]; arsenite(3-) [PMID 32406909]; bisphenol F [PMID 28628672]; chloropicrin [PMID 26352163]; copper(II) chloride [PMID 17211630]; dexamethasone [PMID 28628672]; dicrotophos [PMID 28302478]; doxorubicin [PMID 29803840]; enzyme inhibitor [PMID 23301498]; hydralazine [PMID 17183730]; indometacin [PMID 28628672]; irinotecan [PMID 15956246]; ivermectin [PMID 32959892]; pentanal [PMID 26079696]; sunitinib [PMID 31533062]; temozolomide [PMID 31758290]; trichostatin A [PMID 28542535]; valproic acid [PMID 17183730].
COMMD6 is in a complex with G3BP1.